Organism: Staphylococcus aureus (strain bovine RF122 / ET3-1)

Member: Bifunctional protein GlmU, gene glmU (SAB0448), UniProt Q2YVU6, EC 2.7.7.23, 2.3.1.157
  alpha-D-glucosamine 1-phosphate + acetyl-CoA = N-acetyl-alpha-D-glucosamine 1-phosphate + CoA + H(+) [RHEA:13725]
  N-acetyl-alpha-D-glucosamine 1-phosphate + UTP + H(+) = UDP-N-acetyl-alpha-D-glucosamine + diphosphate [RHEA:13509]
  Cofactors: Mg(2+)
  Location: Cytoplasm
  Function: Catalyzes the last two sequential reactions in the de novo biosynthetic pathway for UDP-N-acetylglucosamine (UDP-GlcNAc). The C-terminal domain catalyzes the transfer of acetyl group from acetyl coenzyme A to glucosamine-1-phosphate (GlcN-1-P) to produce N-acetylglucosamine-1-phosphate (GlcNAc-1-P), which is converted into UDP-GlcNAc by the transfer of uridine 5-monophosphate (from uridine 5-triphosphate), a reaction catalyzed by the N-terminal domain.
  Evidence for the pathway: by sequence model

Pathway: LPS lipid A biosynthesis (bacterial outer membrane biogenesis) in Staphylococcus aureus (strain bovine RF122 / ET3-1).
